CLTC: innate immunity interactions
Curated in InnateDB. Organism: Homo sapiens.

ACAP1 physically interacts with CLTC (physical interaction). anti tag coimmunoprecipitation, epithelial cell, cervical cancer cell line, PMID 17664335; pull down, PMID 17664335
CLTC interacts with ATG16L1 (physical association). anti bait coimmunoprecipitation, epithelial cell, cervical cancer cell line, PMID 20639872; anti tag coimmunoprecipitation, epithelial cell, cervical cancer cell line, PMID 20639872; affinity chromatography technology, PMID 20639872
CLTC physically interacts with ARRB1 (physical interaction). coimmunoprecipitation, leukocyte, blood, PMID 16709866; fluorescent resonance energy transfer, leukocyte, blood, PMID 16709866
CLTC physically interacts with PTAFR (physical interaction). fluorescent resonance energy transfer, leukocyte, blood, PMID 16709866
Complex of 3 interactors (physical association). pull down, PMID 17664335
Complex of 7 interactors (physical association). pull down, epithelial cell, cervical cancer cell line, PMID 22483800
ISG15 interacts with CLTC (physical association). affinity chromatography technology, PMID 16009940; unspecified method, epithelial cell, cervical cancer cell line, PMID 16009940